Signed pathway graph from Reactome. Organism: Homo sapiens.

- HIV-1 promoter:TFIID complex is a complex of provirus, TFIID
- HIV-1 promoter:TFIID:TFIIA:TFIIB complex is a complex of TFIIA, GTF2B, HIV-1 promoter:TFIID complex
- HIV-1 promoter:TFIID:TFIIA:TFIIB:Pol II:TFIIF complex* is a complex of HIV-1 promoter:TFIID:TFIIA:TFIIB complex, RNA Polymerase II (unphosphorylated):TFIIF complex
- HIV-1 promoter:TFIID:TFIIA:TFIIB:Pol II:TFIIF:TFIIE complex is a complex of HIV-1 promoter:TFIID:TFIIA:TFIIB:Pol II:TFIIF complex*, TFIIE
- HIV-1 closed pre-initiation complex is a complex of TFIIH, HIV-1 promoter:TFIID:TFIIA:TFIIB:Pol II:TFIIF:TFIIE complex

Genes (1): GTF2B

Pathway: HIV-1 Transcription Pre-Initiation